Organism: Cereibacter sphaeroides (strain ATCC 17023 / DSM 158 / JCM 6121 / CCUG 31486 / LMG 2827 / NBRC 12203 / NCIMB 8253 / ATH 2.4.1.) (Rhodobacter sphaeroides)

Sub-pathway: (R)-lactate from methylglyoxal
Step 2 of 2: Hydroxyacylglutathione hydrolase, gene gloB (RHOS4_08800), UniProt Q3J436, EC 3.1.2.6
  an S-(2-hydroxyacyl)glutathione + H2O = a 2-hydroxy carboxylate + glutathione + H(+) [RHEA:21864]
  Cofactors: Zn(2+)
  Evidence for the pathway: by sequence model

Pathway: methylglyoxal degradation (secondary metabolite metabolism) in Cereibacter sphaeroides (strain ATCC 17023 / DSM 158 / JCM 6121 / CCUG 31486 / LMG 2827 / NBRC 12203 / NCIMB 8253 / ATH 2.4.1.) (Rhodobacter sphaeroides).
